Pathway figure: Evolution of the TGFB Signaling Pathway and Its Potential Role in the Ctenophore, Mnemiopsis leidyi
Paper: Evolution of the TGF-β Signaling Pathway and Its Potential Role in the Ctenophore, Mnemiopsis leidyi . Kevin Pang, et al. PLoS One. 2011;6(9):e24152. PMC3169577, F1
Candidate Homo sapiens genes, from OCR of the figure and alias matching: SMAD2, SMAD3, SMAD5, SMAD1, SMAD6, SMAD7, SMAD4

Caption: Binding of a ligand to a Type II receptor initiates signaling. The sequestering of a Type I receptor results in the activation of a Receptor-Smad (Smad1/5, Smad2/3). Together with the Co-Smad (Smad4), this complex enters the nucleus and activates the transcription of target genes. The pathway can be inhibited by extracelluar antagonists, or intracellularly via Inhibitor-Smad (Smad6/7) or the ubiquitin ligase SMURF.
